5,10,15,20-tetrakis(4-sulfonatophenyl)porphyrinato iron(III) chloride
Homo sapiens, Comparative Toxicogenomics Database, MeSH C466420

Effects on cell and tissue processes:
- 5,10,15,20-tetrakis(4-sulfonatophenyl)porphyrinato iron(III) chloride inhibits the reaction [[Docetaxel co-treated with Rosiglitazone] results in increased positive regulation of cell death], in Breast, Cell Line, Tumor (PMID 23964924)
- 5,10,15,20-tetrakis(4-sulfonatophenyl)porphyrinato iron(III) chloride inhibits the reaction [[Doxorubicin co-treated with Rosiglitazone] results in increased positive regulation of cell death], in Breast, Cell Line, Tumor (PMID 23964924)
